# transmembrane regulatory protein ToxS
KEGG ortholog K10922
Symbol: toxS

Pathways
- Biofilm formation - Vibrio cholerae (map05111)

References
- DiRita VJ and Mekalanos JJ. Periplasmic interaction between two membrane regulatory proteins, ToxR and ToxS, results in signal transduction and transcriptional activation. Cell 64:29-37 (1991) PMID:1898871
